DC restriction and type I IFN response
Development of human dendritic cells and their role in HIV infection: antiviral immunity versus HIV transmission. Yasuko Tsunetsugu-Yokota, et al. Front Microbiol. 2013;4:178. PMC3705168, F4

DC restriction and type I IFN response. HIV-1 utilizes CD4 and chemokine receptors for entry. The restriction of cDC to HIV-1 infection occurs at the entry (fusion) and post-entry level. Of note, in order to investigate the step at the post-entry level, VSV-pseudotyped virus is frequently utilized, which enters cells by endocytosis. After entry, APOBEC3G and arsenic sensitive factor inhibit reverse transcription. However, Vpx can counteract this restriction in DC by either degrading (1) SAMHD1-nucleotide pool-reverse transcription pathway or (2) nuclear transport. In addition, because the proteasome inhibitor MG132 works in a similar fashion to Vpx, it is possible that Vpx interferes with the proteasomal degradation step of endocytosed virions by degrading DC factors other than SAMHD1. Whatever the case, Vpx causes the accumulation of numerous virus products in the cytosol (red arrows). Importantly, the accumulation of viral DNA and RNA may trigger the innate immune signaling, resulting in type I IFN production, followed by the maturation of DC.

Possible Homo sapiens genes, matched automatically to the figure's text: CXCL9, CXCL6, CD4, CXCL10, SAMHD1, CXCL2, CXCL3, PPBP, IFNA1, CXCL14, PF4, CXCL8, CXCL13, CXCL1, CXCL5, CXCL11, CXCL12
